SNX32
Type: protein
Organism: Homo sapiens
Identifier: Q86XE0
Protein name: Sorting nexin-32

Targets:
- SNX32 is a component of SNX1-SNX32 sorting nexin complex (complex). PMID 37158588
- SNX32 is a component of SNX2-SNX32 sorting nexin complex (complex). PMID 37158588